superpathway of adenosylcobalamin salvage from cobinamide I (MetaCyc pathway; reactions matched in BKMS-react)

- nicotinate-nucleotide-dimethylbenzimidazole phosphoribosyltransferase (EC 2.4.2.21) [Escherichia coli K-12 cobT]; nicotinate D-ribonucleotide:phenol phospho-D-ribosyltransferase (EC 2.4.2.55): beta-nicotinate D-ribonucleotide + 5,6-dimethylbenzimidazole = nicotinate + alpha-ribazole 5'-phosphate + H+
   note: natural substrates
   ids: KEGG R04148; MetaCyc DMBPPRIBOSYLTRANS-RXN; SABIO-RK 3868; BRENDA BR44272
- adenosylcobinamide kinase (EC 2.7.1.156) [Escherichia coli K-12 cobU]: Adenosyl cobinamide + ATP <=> Adenosyl cobinamide phosphate + ADP
   note: natural substrates
   ids: KEGG R05221; MetaCyc COBINAMIDEKIN-RXN; BRENDA BS359162
- adenosylcobinamide-GDP ribazoletransferase (EC 2.7.8.26) [Escherichia coli K-12 cobS]: adenosylcobinamide-GDP + alpha-ribazole 5'-phosphate = GMP + adenosylcobalamin 5'-phosphate
   note: natural substrates
   ids: MetaCyc COBALAMIN5PSYN-RXN; SABIO-RK 14707; BRENDA BS370846
- adenosylcobinamide kinase (EC 2.7.1.156) [Escherichia coli K-12 cobU]; adenosylcobinamide-phosphate guanylyltransferase (EC 2.7.7.62) [Escherichia coli K-12 cobU]: Adenosyl cobinamide phosphate + GTP <=> Adenosine-GDP-cobinamide + Diphosphate
   note: natural substrates
   ids: KEGG R05222; MetaCyc COBINPGUANYLYLTRANS-RXN; SABIO-RK 4833; BRENDA BR47996
- adenosylcobalamin/alpha-ribazole phosphatase (EC 3.1.3.73) [Escherichia coli K-12 cobC]: adenosylcobalamin 5'-phosphate + H2O = coenzyme B12 + phosphate
   note: natural substrates
   ids: MetaCyc RXN-8770; BRENDA BR49541
Gene names in square brackets are Swiss-Prot proteins with that EC number.